Pathway figure: Pathway network analysis of the significantly differentially expressed lncRNAs and mRNAs
Paper: Long noncoding RNA GSEC promotes neutrophil inflammatory activation by supporting PFKFB3-involved glycolytic metabolism in sepsis. Dadong Liu, et al. Cell Death Dis. 2021 Dec;12(12):1157. PMC8671582, F2
Candidate Homo sapiens genes, from OCR of the figure and alias matching: MTOR, CAB39, FLOT2, PFKFB3, SLC22A4, PDGFC, TNF, PGD, PYGL, SDHC, MAP2K6, OPLAH, ALPL, GALNT14, MAPK14, NLRC4, NAIP, CARD6, F5, RNASEH2B, PDCD4

Caption: The role of each pathway in the network was measured by counting its connections to upstream and downstream pathways. A pathway with a high degree value likely plays an important role in the signaling network. Circles indicate mRNAs and triangles indicate lncRNAs. Red represents upregulated pathways and green represents downregulated pathways. Baby blue lines indicate the interaction between lncRNAs and mRNAs, and gray lines indicate interactions between pathways.
